Organism: Mus musculus
Source: PhosphoSitePlus regulatory sites

Modified sites with a known effect (32):
- K4 methylation: ____ARTkQTARKST | domain Histone | process: transcription, induced | PMID 21703230
- K4 dimethylation: ____ARTkQTARKST | domain Histone | function: methylation | process: cell differentiation, induced; chromatin organization, altered; transcription, induced; transcription, inhibited | PMID 16682010; 17488778; 17493269; 17967893; 18039862; 18927235; 19707598; 20067909; 20393567; 20395309; 20574709; 23362347; 29370269
- K4 monomethylation: ____ARTkQTARKST | domain Histone | process: endocytosis, altered; cell differentiation, induced; chromatin organization, altered; cell adhesion, altered; transcription, induced; transcription, altered | note: axon guidance | PMID 20543957; 29370269; 33195484
- K4 trimethylation: ____ARTkQTARKST | domain Histone | function: intracellular localization; methylation; phosphorylation; enzymatic activity, induced | process: cell differentiation, inhibited; cell cycle regulation; carcinogenesis, induced; endocytosis, altered; transcription, induced; transcription, altered; cell differentiation, altered; chromatin organization, altered; cell differentiation, induced; cell adhesion, altered; transcription, inhibited | note: K885A mutant of SETDB1 inhibits enzyme activity but not its localization to target genes, mutant represses some adipogenic genes and inhibits adipocyte differentiation as does WT, but others arenot repressed and don't may not require its enzymatic activity and other H3K9 methyltransferases may be able to compensate.  ; H2AK119ub1 at the actively transcribed genes marked by H3K4me3 ; PRC1 mediated repression is achieved by controlling transcriptional burst frequency;  DYRK1A inhibition decreases KAT6A and WDR82 phosphorylation and induces H3K27ac and H3K4me3 modi?cation,  pharmacological inhibition or genetic deletion of DYRK1A promotes cardiomyocyte cell cycle activation and cardiac repair; axon guidance; modulated during differentiation and epigenitic reprograming | PMID 17967893; 18039862; 18728284; 19567879; 19703992; 19779457; 19915707; 20393567; 20574709; 20935159; 22237151; 25519132; 25751424; 26716510; 28838957; 32341358; 33195484; 33971063; 34608337; 35640597; 35810562
- K9 monomethylation: RTKQTARkSTGGKAP | domain Histone | process: endocytosis, altered; chromatin organization, altered; apoptosis, induced; cell adhesion, altered; transcription, inhibited | note: regulates spermatogenesis, spermatid elongation-chromatin condensation in spermatids and germ cell apoptosis; axon guidance | PMID 19910458; 33195484
- K9 acetylation: RTKQTARkSTGGKAP | domain Histone | function: protein degradation; molecular association, regulation; acetylation; intracellular localization | process: cell cycle regulation; endocytosis, altered; transcription, induced; transcription, altered; DNA repair, induced; chromatin organization, altered; cell differentiation, induced; cell adhesion, altered; transcription, inhibited | protein binding: p300 (induced); PCAF (induced); GCN5 (induced) | other binding: DNA (induced) | note: anacarddic acid (AA) and the JNK inhibitor SP600125 inhibit transcription of cardiac hypertrophy-related genes, attenuating cardiomyocyte hypertrophy ;  SIRT6 inhibits acetylated H3 and AKT signaling ; axon guidance; Histone acetylation induces AKT signaling at AKT promoter; p-JNK directly interacted with HATs inhibiting H3K9ac | PMID 10899125; 16687444; 17823087; 18039862; 18243098; 18662547; 18927235; 19109180; 19264835; 19707598; 19859561; 19922872; 19965984; 20067909; 20129940; 20543957; 20561915; 20574709; 20710121; 20935159; 22237151; 23341587; 23405071; 25772242; 29373150; 29416009; 30304383; 32265492; 33087562; 33195484; 34914791
- K9 trimethylation: RTKQTARkSTGGKAP | domain Histone | function: molecular association, regulation; methylation; intracellular localization; enzymatic activity, induced | process: cell differentiation, inhibited; cell cycle regulation; carcinogenesis, induced; endocytosis, altered; transcription, induced; transcription, altered; chromatin organization, altered; cell adhesion, altered; transcription, inhibited | protein binding: CBX4 (disrupted); HP1 alpha (induced); CBX7 (disrupted); CBX3 (induced); CBX8 (disrupted); CBX1 (induced) | other binding: DNA (induced) | PMID 16222246; 17823087; 17967893; 18039862; 18728284; 20062804; 20543957; 20698834; 20935159; 21245376; 23293284; 24430871; 26051938; 26304540; 28666125; 33195484; 33971063; 38383062
- K9 dimethylation: RTKQTARkSTGGKAP | domain Histone | function: molecular association, regulation | process: cell cycle regulation; cell growth, induced; apoptosis, induced; chromatin organization, altered; transcription, inhibited; transcription, altered | protein binding: CBX1 (induced) | note: H3K9m3 leads to heterochromatin and proliferation | PMID 11242053; 17823087; 18039862; 19910458; 20067909; 20561915; 35293595
- S10 phosphorylation: TKQTARKsTGGKAPR | domain Histone | function: molecular association, regulation | process: chromatin organization, altered; transcription, induced; transcription, inhibited; transcription, altered; cell growth, altered | protein binding: 14-3-3 zeta (induced); 14-3-3 epsilon (induced); CBX4 (disrupted); CBX1 (disrupted); CBX3 (disrupted); HP1 alpha (disrupted); CBX8 (disrupted); CBX7 (disrupted); CBX1 (induced) | other binding: DNA (induced) | PMID 10899125; 11242053; 16222246; 17590163; 18381464; 19109180; 19264835; 19859561; 19965984; 20067909; 20129940; 24430871; 26051938; 33761914
- T11 phosphorylation: KQTARKStGGKAPRK | domain Histone | function: acetylation; intracellular localization | process: DNA repair, induced; transcription, induced | protein binding: GCN5 (induced) | note: recruitment to promoters, H3-K9 acetylation | PMID 18243098
- K14 acetylation: ARKSTGGkAPRKQLA | domain Histone | function: molecular association, regulation | process: cell cycle regulation; endocytosis, altered; cell differentiation, induced; chromatin organization, altered; cell adhesion, altered; transcription, induced; transcription, altered | other binding: DNA (induced) | note: modulates circadian rhythms; may be associated with gene expression; axon guidance | PMID 10899125; 17590163; 17823087; 18662547; 19109180; 19264835; 19707598; 19859561; 20129940; 20543957; 20574709; 20710121; 23341587; 33195484
- K18 acetylation: TGGKAPRkQLATKAA | domain Histone | function: methylation | process: endocytosis, altered; cell adhesion, altered | note: axon guidance; K18 enhances methylation at H3R17me2 | PMID 17882261; 33195484
- K23 monomethylation: PRKQLATkAARKSAP | domain Histone | process: chromatin organization, altered | note: regulation of senescence-related epigenetics modification | PMID 19434510
- K23 acetylation: PRKQLATkAARKSAP | domain Histone | process: chromatin organization, altered | PMID 20067909
- K27 trimethylation: LATKAARkSAPATGG | domain Histone | function: molecular association, regulation; intracellular localization | process: cell differentiation, inhibited; endocytosis, altered; transcription, altered; cell differentiation, altered; RNA splicing, altered; chromatin organization, altered; cell differentiation, induced; cell adhesion, altered; transcription, inhibited | protein binding: DNMT3A (induced) | other binding: DNA (induced) | note: JMJD3 inhibited H3K27me3 methylation levels which promoted BDNF transcription ; H2AK119ub1 was with other modications and worked with H3K27me3 to inhibit transcription.; axon guidance | PMID 16717091; 17967893; 18039862; 19303854; 19434510; 19567879; 19915707; 20147304; 20395309; 20543957; 20574709; 20935159; 22237151; 23362347; 23375371; 24070375; 24162653; 26716510; 28838957; 29540569; 29765032; 33195484; 33986537; 35035682; 35640597
- K27 methylation: LATKAARkSAPATGG | domain Histone | process: transcription, inhibited | note: p16 Ink4a/ p19Arf  locus | PMID 19233846
- K27 acetylation: LATKAARkSAPATGG | domain Histone | function: phosphorylation | process: cell cycle regulation; cell differentiation, altered; transcription, induced; transcription, altered | note: transcription maintained at normal levels;   MYST3 inhibits cellular senescence;  DYRK1A inhibition decreases KAT6A and WDR82 phosphorylation and induces H3K27ac and H3K4me3 modi?cation,  pharmacological inhibition or genetic deletion of DYRK1A promotes cardiomyocyte cell cycle activation and cardiac repair; modulated during differentiation and epigenitic reprograming | PMID 20561915; 25772242; 32341358; 35810562
- K27 monomethylation: LATKAARkSAPATGG | domain Histone | process: endocytosis, altered; chromatin organization, altered; cell differentiation, induced; cell adhesion, altered; transcription, induced | note: axon guidance | PMID 20574709; 33195484
- K27 dimethylation: LATKAARkSAPATGG | domain Histone | process: endocytosis, altered; chromatin organization, altered; cell adhesion, altered; transcription, inhibited | note: axon guidance | PMID 16682010; 16717091; 18039862; 19567879; 20561915; 33195484
- S28 phosphorylation: ATKAARKsAPATGGV | domain Histone | function: molecular association, regulation | process: chromatin organization, altered; transcription, induced; transcription, altered; cell growth, altered | protein binding: 14-3-3 zeta (induced); 14-3-3 epsilon (induced) | other binding: DNA (induced) | note: increases occupancy of Brf1 and TBP promoters | PMID 18381464; 20129940; 21460852
- K36 trimethylation: APATGGVkKPHRYRP | domain Histone | process: cell differentiation, induced; chromatin organization, altered; transcription, induced; transcription, inhibited | note: Setd2 knockout embryos suffer from anemia, Setd2 de?ciency impairs terminal differentiation, Increased nucleated erythrocytes; repressive effect on noncoding RNA (ncRNA) Xist promoter | PMID 19434510; 23428873; 26370508; 33743353
- K36 acetylation: APATGGVkKPHRYRP | domain Histone | function: molecular association, regulation; intracellular localization | process: transcription, induced | other binding: DNA (induced) | PMID 17189264; 20561915
- K36 monomethylation: APATGGVkKPHRYRP | domain Histone | process: endocytosis, altered; cell adhesion, altered | note: axon guidance | PMID 33195484
- K36 dimethylation: APATGGVkKPHRYRP | domain Histone | process: transcription, inhibited | PMID 20561915
- K56 acetylation: REIRRYQkSTELLIR | domain Histone | function: acetylation | process: cell differentiation, inhibited; endocytosis, altered; cell adhesion, altered; transcription, induced | note: SIRT6 inhibits acetylated H3 and AKT signaling ; axon guidance; Histone acetylation induces AKT signaling at AKT promoter | PMID 20404188; 32265492; 33195484
- S57 phosphorylation: EIRRYQKsTELLIRK | domain Histone | function: molecular association, regulation | process: chromatin organization, altered; transcription, inhibited | other binding: DNA (disrupted) | PMID 26199864
- T58 phosphorylation: IRRYQKStELLIRKL | domain Histone | function: molecular association, regulation | process: chromatin organization, altered; transcription, inhibited | other binding: DNA (disrupted) | PMID 26199864
- K64 trimethylation: STELLIRkLPFQRLV | domain Histone | process: chromatin organization, altered; transcription, inhibited | PMID 19561610
- K79 monomethylation: REIAQDFkTDLRFQS | domain Histone | process: endocytosis, altered; chromatin organization, altered; cell adhesion, altered | note: regulation of senescence-related epigenetics modification; axon guidance | PMID 19434510; 33195484
- K79 dimethylation: REIAQDFkTDLRFQS | domain Histone | function: methylation | process: cell cycle regulation; carcinogenesis, induced; cell growth, induced; cell differentiation, induced; chromatin organization, altered; transcription, induced | PMID 17493269; 18977325; 19264835; 19434510; 19544450; 23361907; 23428873; 38287105
- K122 acetylation: KRVTIMPkDIQLARR | domain Histone | process: transcription, induced | PMID 28077651
- R128 monomethylation: PKDIQLArRIRGERA | domain Histone | process: chromatin organization, altered | note: regulation of senescence-related epigenetics modification | PMID 19434510

Protein: H3c1 (H3 clustered histone 1)
Protein type: DNA-binding
UniProt: P68433
